Fatty acid metabolism in Rhodotorula toruloides
Subsystem of rhto, a genome-scale metabolic model of Rhodotorula toruloides. It holds 99 reactions and 20 genes.

1. acetyl-CoA C-acyltransferase (palmitoyl-CoA), EC 2.3.1.16
   3-oxooctadecanoyl-CoA + CoA -> acetyl-CoA + palmitoyl-CoA  (peroxisome)
   Genes: RHTO_00300 or RHTO_02848 or RHTO_07118
   Note: Included by getModelFromHomology

2. acyl-CoA oxidase (hexadecanoyl-CoA), EC 1.3.3.6
   oxygen + palmitoyl-CoA -> hexadec-2-enoyl-CoA + hydrogen peroxide  (peroxisome)
   Genes: RHTO_03890
   Note: Included by getModelFromHomology

3. acetyl-CoA C-acyltransferase (tetracosanoyl-CoA), EC 2.3.1.16
   3-oxohexacosanoyl-CoA + CoA -> acetyl-CoA + tetracosanoyl-CoA  (peroxisome)
   Genes: RHTO_00300 or RHTO_02848 or RHTO_07118
   Note: Included by getModelFromHomology

4. acyl-CoA oxidase (tetracosanoyl-CoA), EC 1.3.3.6
   oxygen + tetracosanoyl-CoA -> hydrogen peroxide + trans-tetracos-2-enoyl-CoA  (peroxisome)
   Genes: RHTO_03890
   Note: Included by getModelFromHomology

5. acetyl-CoA C-acyltransferase (myristoyl-CoA), EC 2.3.1.16
   3-oxopalmitoyl-CoA + CoA -> acetyl-CoA + myristoyl-CoA  (peroxisome)
   Genes: RHTO_00300 or RHTO_02848 or RHTO_07118
   Note: Included by getModelFromHomology

6. acyl-CoA oxidase (tetradecanoyl-CoA), EC 1.3.3.6
   myristoyl-CoA + oxygen -> hydrogen peroxide + trans-tetradec-2-enoyl-CoA  (peroxisome)
   Genes: RHTO_03890
   Note: Included by getModelFromHomology

7. acetyl-CoA C-acetyltransferase, EC 2.3.1.9
   2 acetyl-CoA -> acetoacetyl-CoA + CoA  (cytoplasm)
   Genes: RHTO_00476 or RHTO_02048 or RHTO_02848 or RHTO_07118
   Note: Included by getModelFromHomology

8. acetyl-CoA C-acetyltransferase, EC 2.3.1.9
   2 acetyl-CoA -> acetoacetyl-CoA + CoA  (mitochondrion)
   Genes: RHTO_00476 or RHTO_02048 or RHTO_02848 or RHTO_07118
   Note: Included by getModelFromHomology

9. acetyl-CoA C-acyltransferase (lauroyl-CoA), EC 2.3.1.16
   3-oxotetradecanoyl-CoA + CoA -> acetyl-CoA + lauroyl-CoA  (peroxisome)
   Genes: RHTO_00300 or RHTO_02848 or RHTO_07118
   Note: Included by getModelFromHomology

10. acyl-CoA oxidase (dodecanoyl-CoA), EC 1.3.3.6
   lauroyl-CoA + oxygen -> hydrogen peroxide + trans-dodec-2-enoyl-CoA  (peroxisome)
   Genes: RHTO_03890
   Note: Included by getModelFromHomology

11. acetyl-CoA C-acyltransferase (octanoyl-CoA), EC 2.3.1.16
   3-oxodecanoyl-CoA + CoA -> acetyl-CoA + octanoyl-CoA  (peroxisome)
   Genes: RHTO_00300 or RHTO_02848 or RHTO_07118
   Note: Included by getModelFromHomology

12. acyl-CoA oxidase (octanoyl-CoA), EC 1.3.3.6
   octanoyl-CoA + oxygen -> hydrogen peroxide + trans-oct-2-enoyl-CoA  (peroxisome)
   Genes: RHTO_03890
   Note: Included by getModelFromHomology

13. acetyl-CoA C-acyltransferase (decanoyl-CoA), EC 2.3.1.16
   3-oxolauroyl-CoA + CoA -> acetyl-CoA + decanoyl-CoA  (peroxisome)
   Genes: RHTO_00300 or RHTO_02848 or RHTO_07118
   Note: Included by getModelFromHomology

14. acyl-CoA oxidase (decanoyl-CoA), EC 1.3.3.6
   decanoyl-CoA + oxygen -> hydrogen peroxide + trans-dec-2-enoyl-CoA  (peroxisome)
   Genes: RHTO_03890
   Note: Included by getModelFromHomology

15. acetyl-Coa carboxylase, EC 6.3.4.14, 6.4.1.2
   acetyl-CoA + ATP + bicarbonate -> ADP + H+ + malonyl-CoA + phosphate  (mitochondrion)
   Genes: RHTO_02004
   Note: Included by getModelFromHomology

16. acetyl-CoA carboxylase, reaction, EC 6.3.4.14
   acetyl-CoA + ATP + bicarbonate -> ADP + H+ + malonyl-CoA + phosphate  (cytoplasm)
   Genes: RHTO_02161 and RHTO_02004
   Note: Identified from homology to Yarrowia lipolytica

17. fatty-acyl-CoA synthase (n-C16:0CoA), EC 2.3.1.86
   acetyl-CoA + 21 H+ + 7 malonyl-CoA + 14 NADPH -> 7 CO2 + 7 CoA + 7 H2O + 14 NADP(+) + palmitoyl-CoA  (cytoplasm)
   Genes: RHTO_02032 or RHTO_02139
   Note: Included by getModelFromHomology

18. fatty-acyl-CoA synthase (n-C18:0CoA), EC 2.3.1.86
   acetyl-CoA + 24 H+ + 8 malonyl-CoA + 16 NADPH -> 8 CO2 + 8 CoA + 8 H2O + 16 NADP(+) + stearoyl-CoA  (cytoplasm)
   Genes: RHTO_02032 or RHTO_02139
   Note: Included by getModelFromHomology

19. acyl-CoA oxidase (hexacosanoyl-CoA), EC 1.3.3.6
   hexacosanoyl-CoA + oxygen -> hydrogen peroxide + trans-hexacos-2-enoyl-CoA  (peroxisome)
   Genes: RHTO_03890
   Note: Included by getModelFromHomology

20. fatty-acid--CoA ligase (decanoate), EC 6.2.1.3
   ATP + CoA + decanoate -> AMP + decanoyl-CoA + diphosphate  (peroxisome)
   Genes: RHTO_04941 or RHTO_04957
   Note: Included by getModelFromHomology

21. fatty-acid--CoA ligase (dodecanoate), EC 6.2.1.3
   ATP + CoA + laurate -> AMP + diphosphate + lauroyl-CoA  (peroxisome)
   Genes: RHTO_04941 or RHTO_04957
   Note: Included by getModelFromHomology

22. fatty-acid--CoA ligase (hexadecanoate), EC 6.2.1.3
   ATP + CoA + palmitate -> AMP + diphosphate + palmitoyl-CoA  (peroxisome)
   Genes: RHTO_04941 or RHTO_04957
   Note: Included by getModelFromHomology

23. fatty-acid--CoA ligase (octanoate), EC 6.2.1.3
   ATP + CoA + octanoate -> AMP + diphosphate + octanoyl-CoA  (peroxisome)
   Genes: RHTO_04941 or RHTO_04957
   Note: Included by getModelFromHomology

24. fatty-acid--CoA ligase (tetradecanoate), EC 6.2.1.3
   ATP + CoA + myristate -> AMP + diphosphate + myristoyl-CoA  (peroxisome)
   Genes: RHTO_04941 or RHTO_04957
   Note: Included by getModelFromHomology

25. enoyl-ACP reductase (butanoyl-ACP), EC 1.3.1.104
   H+ + NADPH + trans-but-2-enoyl-ACP -> NADP(+) + butanoyl-ACP  (mitochondrion)
   Genes: RHTO_00685
   Note: Identified from homology to Yarrowia lipolytica

26. enoyl-ACP reductase (hexanoyl-ACP), EC 1.3.1.104
   H+ + NADPH + trans-hex-2-enoyl-ACP -> NADP(+) + hexanoyl-ACP  (mitochondrion)
   Genes: RHTO_00685
   Note: Identified from homology to Yarrowia lipolytica

27. enoyl-ACP reductase (octanoyl-ACP), EC 1.3.1.104
   H+ + NADPH + trans-oct-2-enoyl-ACP -> NADP(+) + octanoyl-ACP  (mitochondrion)
   Genes: RHTO_00685
   Note: Identified from homology to Yarrowia lipolytica

28. fatty-acid--CoA ligase (dodecanoate), ER membrane, EC 6.2.1.3
   CoA + ATP + laurate -> lauroyl-CoA + AMP + diphosphate  (endoplasmic reticulum membrane)
   Genes: RHTO_00058 or RHTO_04350
   Note: Included by getModelFromHomology

29. elongase I (3-oxotetradecanoyl-CoA), EC 2.3.1.199
   lauroyl-CoA + malonyl-CoA + H+ -> CO2 + CoA + 3-oxotetradecanoyl-CoA  (endoplasmic reticulum membrane)
   Genes: RHTO_02657
   Note: Included by getModelFromHomology

30. B-ketoacyl-CoA reductase ((S)-3-hydroxytetradecanoyl-CoA), EC 1.1.1.330
   H+ + 3-oxotetradecanoyl-CoA + NADPH -> NADP(+) + (S)-3-hydroxytetradecanoyl-CoA  (endoplasmic reticulum membrane)
   Genes: RHTO_05562
   Note: Included by getModelFromHomology

31. B-hydroxyacyl-CoA dehydratase (trans-tetradec-2-enoyl-CoA), EC 4.2.1.134
   (S)-3-hydroxytetradecanoyl-CoA <-> H2O + trans-tetradec-2-enoyl-CoA  (endoplasmic reticulum membrane)
   Genes: RHTO_03657
   Note: Included by getModelFromHomology

32. trans-2-enoyl-CoA reductase (n-C14:0CoA), EC 1.3.1.93
   H+ + NADPH + trans-tetradec-2-enoyl-CoA -> myristoyl-CoA + NADP(+)  (endoplasmic reticulum membrane)
   Genes: RHTO_05958
   Note: Included by getModelFromHomology

33. elongase I (3-oxopalmitoyl-CoA), EC 2.3.1.199
   malonyl-CoA + H+ + myristoyl-CoA -> CO2 + CoA + 3-oxopalmitoyl-CoA  (endoplasmic reticulum membrane)
   Genes: RHTO_02657
   Note: Included by getModelFromHomology

34. B-ketoacyl-CoA reductase ((S)-3-hydroxypalmitoyl-CoA), EC 1.1.1.330
   H+ + 3-oxopalmitoyl-CoA + NADPH -> NADP(+) + (S)-3-hydroxypalmitoyl-CoA  (endoplasmic reticulum membrane)
   Genes: RHTO_05562
   Note: Included by getModelFromHomology

35. B-hydroxyacyl-CoA dehydratase (trans-hexadec-2-enoyl-CoA), EC 4.2.1.134
   (S)-3-hydroxypalmitoyl-CoA <-> H2O + trans-hexadec-2-enoyl-CoA  (endoplasmic reticulum membrane)
   Genes: RHTO_03657
   Note: Included by getModelFromHomology

36. trans-2-enoyl-CoA reductase (n-C16:0CoA), EC 1.3.1.93
   H+ + NADPH + trans-hexadec-2-enoyl-CoA -> palmitoyl-CoA + NADP(+)  (endoplasmic reticulum membrane)
   Genes: RHTO_05958
   Note: Included by getModelFromHomology

37. elongase II (3-oxooctadecanoyl-CoA), EC 2.3.1.199
   malonyl-CoA + H+ + palmitoyl-CoA -> CO2 + CoA + 3-oxooctadecanoyl-CoA  (endoplasmic reticulum membrane)
   Genes: RHTO_02657
   Note: Included by getModelFromHomology

38. B-ketoacyl-CoA reductase (3-hydroxyoctadecanoyl-CoA), EC 1.1.1.330
   H+ + 3-oxooctadecanoyl-CoA + NADPH -> NADP(+) + 3-hydroxyoctadecanoyl-CoA  (endoplasmic reticulum membrane)
   Genes: RHTO_05562
   Note: Included by getModelFromHomology

39. B-hydroxyacyl-CoA dehydratase (trans-octadec-2-enoyl-CoA), EC 4.2.1.134
   3-hydroxyoctadecanoyl-CoA <-> H2O + trans-octadec-2-enoyl-CoA  (endoplasmic reticulum membrane)
   Genes: RHTO_03657
   Note: Included by getModelFromHomology

40. trans-2-enoyl-CoA reductase (n-C18:0CoA), EC 1.3.1.93
   H+ + NADPH + trans-octadec-2-enoyl-CoA -> stearoyl-CoA + NADP(+)  (endoplasmic reticulum membrane)
   Genes: RHTO_05958
   Note: Included by getModelFromHomology

41. elongase II or III (3-oxoicosanoyl-CoA), EC 2.3.1.199
   malonyl-CoA + H+ + stearoyl-CoA -> CO2 + CoA + 3-oxoicosanoyl-CoA  (endoplasmic reticulum membrane)
   Genes: RHTO_02657
   Note: Included by getModelFromHomology

42. B-ketoacyl-CoA reductase (3-hydroxyicosanoyl-CoA), EC 1.1.1.330
   H+ + 3-oxoicosanoyl-CoA + NADPH -> NADP(+) + 3-hydroxyicosanoyl-CoA  (endoplasmic reticulum membrane)
   Genes: RHTO_05562
   Note: Included by getModelFromHomology

43. B-hydroxyacyl-CoA dehydratase (trans-icos-2-enoyl-CoA), EC 4.2.1.134
   3-hydroxyicosanoyl-CoA <-> H2O + trans-icos-2-enoyl-CoA  (endoplasmic reticulum membrane)
   Genes: RHTO_03657
   Note: Included by getModelFromHomology

44. trans-2-enoyl-CoA reductase (n-C20:0CoA), EC 1.3.1.93
   H+ + NADPH + trans-icos-2-enoyl-CoA -> icosanoyl-CoA + NADP(+)  (endoplasmic reticulum membrane)
   Genes: RHTO_05958
   Note: Included by getModelFromHomology

45. elongase II or III (3-oxodocosanoyl-CoA), EC 2.3.1.199
   malonyl-CoA + H+ + icosanoyl-CoA -> CO2 + CoA + 3-oxodocosanoyl-CoA  (endoplasmic reticulum membrane)
   Genes: RHTO_02657
   Note: Included by getModelFromHomology

46. B-ketoacyl-CoA reductase (3-hydroxydocosanoyl-CoA), EC 1.1.1.330
   H+ + 3-oxodocosanoyl-CoA + NADPH -> NADP(+) + 3-hydroxydocosanoyl-CoA  (endoplasmic reticulum membrane)
   Genes: RHTO_05562
   Note: Included by getModelFromHomology

47. B-hydroxyacyl-CoA dehydratase (trans-docos-2-enoyl-CoA), EC 4.2.1.134
   3-hydroxydocosanoyl-CoA <-> H2O + trans-docos-2-enoyl-CoA  (endoplasmic reticulum membrane)
   Genes: RHTO_03657
   Note: Included by getModelFromHomology

48. trans-2-enoyl-CoA reductase (n-C22:0CoA), EC 1.3.1.93
   H+ + NADPH + trans-docos-2-enoyl-CoA -> docosanoyl-CoA + NADP(+)  (endoplasmic reticulum membrane)
   Genes: RHTO_05958
   Note: Included by getModelFromHomology

49. elongase II or III (3-oxotetracosanoyl-CoA), EC 2.3.1.199
   malonyl-CoA + H+ + docosanoyl-CoA -> CO2 + CoA + 3-oxotetracosanoyl-CoA  (endoplasmic reticulum membrane)
   Genes: RHTO_02657
   Note: Included by getModelFromHomology

50. B-ketoacyl-CoA reductase (3-hydroxytetracosanoyl-CoA), EC 1.1.1.330
   H+ + 3-oxotetracosanoyl-CoA + NADPH -> NADP(+) + 3-hydroxytetracosanoyl-CoA  (endoplasmic reticulum membrane)
   Genes: RHTO_05562
   Note: Included by getModelFromHomology

51. B-hydroxyacyl-CoA dehydratase (trans-tetracos-2-enoyl-CoA), EC 4.2.1.134
   3-hydroxytetracosanoyl-CoA <-> H2O + trans-tetracos-2-enoyl-CoA  (endoplasmic reticulum membrane)
   Genes: RHTO_03657
   Note: Included by getModelFromHomology

52. trans-2-enoyl-CoA reductase (n-C24:0CoA), EC 1.3.1.93
   H+ + NADPH + trans-tetracos-2-enoyl-CoA -> tetracosanoyl-CoA + NADP(+)  (endoplasmic reticulum membrane)
   Genes: RHTO_05958
   Note: Included by getModelFromHomology

53. elongase III (3-oxohexacosanoyl-CoA), EC 2.3.1.199
   malonyl-CoA + H+ + tetracosanoyl-CoA -> CO2 + CoA + 3-oxohexacosanoyl-CoA  (endoplasmic reticulum membrane)
   Genes: RHTO_02657
   Note: Included by getModelFromHomology

54. B-ketoacyl-CoA reductase ((S)-3-hydroxyhexacosanoyl-CoA), EC 1.1.1.330
   H+ + 3-oxohexacosanoyl-CoA + NADPH -> NADP(+) + (S)-3-hydroxyhexacosanoyl-CoA  (endoplasmic reticulum membrane)
   Genes: RHTO_05562
   Note: Included by getModelFromHomology

55. B-hydroxyacyl-CoA dehydratase (trans-hexacos-2-enoyl-CoA), EC 4.2.1.134
   (S)-3-hydroxyhexacosanoyl-CoA <-> H2O + trans-hexacos-2-enoyl-CoA  (endoplasmic reticulum membrane)
   Genes: RHTO_03657
   Note: Included by getModelFromHomology

56. trans-2-enoyl-CoA reductase (n-C26:0CoA), EC 1.3.1.93
   H+ + NADPH + trans-hexacos-2-enoyl-CoA -> NADP(+) + hexacosanoyl-CoA  (endoplasmic reticulum membrane)
   Genes: RHTO_05958
   Note: Included by getModelFromHomology

57. stearoyl-CoA desaturase (n-C18:0CoA -> n-C18:1CoA), ER membrane, EC 1.14.19.1
   H+ + stearoyl-CoA + oxygen + NADH -> 2 H2O + NAD + oleoyl-CoA  (endoplasmic reticulum membrane)
   Genes: RHTO_03911
   Note: Included by getModelFromHomology

58. palmitoyl-CoA desaturase (n-C16:0CoA -> n-C16:1CoA), ER membrane, EC 1.14.19.1
   H+ + palmitoyl-CoA + oxygen + NADH -> 2 H2O + palmitoleoyl-CoA(4-) + NAD  (endoplasmic reticulum membrane)
   Genes: RHTO_03911
   Note: Included by getModelFromHomology

59. fatty-acid--CoA ligase (tetradecanoate), ER membrane, EC 6.2.1.3
   CoA + ATP + myristate -> myristoyl-CoA + AMP + diphosphate  (endoplasmic reticulum membrane)
   Genes: RHTO_00058 or RHTO_04350
   Note: Included by getModelFromHomology

60. fatty-acid--CoA ligase (hexadecanoate), ER membrane, EC 6.2.1.3
   CoA + ATP + palmitate -> palmitoyl-CoA + AMP + diphosphate  (endoplasmic reticulum membrane)
   Genes: RHTO_00058 or RHTO_04350
   Note: Included by getModelFromHomology

61. fatty-acid--CoA ligase (hexadecenoate), ER membrane, EC 6.2.1.3
   CoA + ATP + palmitoleate -> palmitoleoyl-CoA(4-) + AMP + diphosphate  (endoplasmic reticulum membrane)
   Genes: RHTO_00058 or RHTO_04350
   Note: Included by getModelFromHomology

62. fatty-acid--CoA ligase (octadecanoate), ER membrane, EC 6.2.1.3
   CoA + ATP + stearate -> stearoyl-CoA + AMP + diphosphate  (endoplasmic reticulum membrane)
   Genes: RHTO_00058 or RHTO_04350
   Note: Included by getModelFromHomology

63. fatty-acid--CoA ligase (octadecenoate), ER membrane, EC 6.2.1.3
   CoA + ATP + oleate -> oleoyl-CoA + AMP + diphosphate  (endoplasmic reticulum membrane)
   Genes: RHTO_00058 or RHTO_04350
   Note: Included by getModelFromHomology

64. fatty-acid--CoA ligase (dodecanoate), lipid particle, EC 6.2.1.3
   CoA + ATP + laurate -> diphosphate + AMP + lauroyl-CoA  (lipid particle)
   Genes: RHTO_00058 or RHTO_04350
   Note: Included by getModelFromHomology

65. fatty-acid--CoA ligase (tetradecanoate), lipid particle, EC 6.2.1.3
   CoA + ATP + myristate -> diphosphate + AMP + myristoyl-CoA  (lipid particle)
   Genes: RHTO_00058 or RHTO_04350
   Note: Included by getModelFromHomology

66. fatty-acid--CoA ligase (hexadecanoate), lipid particle, EC 6.2.1.3
   CoA + ATP + palmitate -> diphosphate + AMP + palmitoyl-CoA  (lipid particle)
   Genes: RHTO_00058 or RHTO_04350
   Note: Included by getModelFromHomology

67. fatty-acid--CoA ligase (hexadecenoate), lipid particle, EC 6.2.1.3
   CoA + ATP + palmitoleate -> diphosphate + AMP + palmitoleoyl-CoA(4-)  (lipid particle)
   Genes: RHTO_00058 or RHTO_04350
   Note: Included by getModelFromHomology

68. fatty-acid--CoA ligase (octadecanoate), lipid particle, EC 6.2.1.3
   CoA + ATP + stearate -> diphosphate + AMP + stearoyl-CoA  (lipid particle)
   Genes: RHTO_00058 or RHTO_04350
   Note: Included by getModelFromHomology

69. fatty-acid--CoA ligase (octadecenoate), lipid particle, EC 6.2.1.3
   CoA + ATP + oleate -> diphosphate + AMP + oleoyl-CoA  (lipid particle)
   Genes: RHTO_00058 or RHTO_04350
   Note: Included by getModelFromHomology

70. fatty-acid--CoA ligase (hexadecenoate), peroxisome, EC 6.2.1.3
   ATP + CoA + palmitoleate -> AMP + diphosphate + palmitoleoyl-CoA(4-)  (peroxisome)
   Genes: RHTO_04941 or RHTO_04957
   Note: Included by getModelFromHomology

71. acyl-CoA oxidase (palmitoleoyl-CoA), EC 1.3.3.6
   oxygen + palmitoleoyl-CoA(4-) -> hydrogen peroxide + trans-2,cis-9-hexadecadienoyl-CoA  (peroxisome)
   Genes: RHTO_03890
   Note: Included by getModelFromHomology

72. fatty-acid--CoA ligase (octadecanoate), peroxisome, EC 6.2.1.3
   ATP + CoA + stearate -> AMP + diphosphate + stearoyl-CoA  (peroxisome)
   Genes: RHTO_04941 or RHTO_04957
   Note: Included by getModelFromHomology

73. acyl-CoA oxidase (octadecanoyl-CoA), EC 1.3.3.6
   oxygen + stearoyl-CoA -> hydrogen peroxide + trans-octadec-2-enoyl-CoA  (peroxisome)
   Genes: RHTO_03890
   Note: Included by getModelFromHomology

74. fatty-acid--CoA ligase (octadecenoate), peroxisome, EC 6.2.1.3
   ATP + CoA + oleate -> AMP + diphosphate + oleoyl-CoA  (peroxisome)
   Genes: RHTO_04941 or RHTO_04957
   Note: Included by getModelFromHomology

75. acyl-CoA oxidase (oleoyl-CoA), EC 1.3.3.6
   oleoyl-CoA + oxygen -> hydrogen peroxide + trans-2,cis-9-octadecadienoyl-CoA  (peroxisome)
   Genes: RHTO_03890
   Note: Included by getModelFromHomology

76. fatty-acid--CoA ligase (arachidate), cell envelope, EC 6.2.1.3
   ATP + CoA + arachidate -> AMP + diphosphate + icosanoyl-CoA  (cell envelope)
   Genes: RHTO_00058 or RHTO_04350
   Note: Included by getModelFromHomology

77. fatty-acid--CoA ligase (behenate), cell envelope, EC 6.2.1.3
   ATP + CoA + behenate -> AMP + diphosphate + docosanoyl-CoA  (cell envelope)
   Genes: RHTO_00058 or RHTO_04350
   Note: Included by getModelFromHomology

78. fatty-acid--CoA ligase (lignoceric acid), cell envelope, EC 6.2.1.3
   ATP + CoA + lignoceric acid -> AMP + diphosphate + tetracosanoyl-CoA  (cell envelope)
   Genes: RHTO_00058 or RHTO_04350
   Note: Included by getModelFromHomology

79. fatty-acid--CoA ligase (cerotic acid), cell envelope, EC 6.2.1.3
   ATP + CoA + cerotic acid -> AMP + diphosphate + hexacosanoyl-CoA  (cell envelope)
   Genes: RHTO_00058 or RHTO_04350
   Note: Included by getModelFromHomology

80. acetyl-CoA C-acyltransferase (acetyl-CoA), EC 2.3.1.16
   CoA + acetoacetyl-CoA -> 2 acetyl-CoA  (peroxisome)
   Genes: RHTO_00300 or RHTO_02848 or RHTO_07118
   Note: Included by getModelFromHomology

81. acetyl-CoA C-acyltransferase (butanoyl-CoA), EC 2.3.1.16
   CoA + 3-oxohexanoyl-CoA -> acetyl-CoA + butanoyl-CoA  (peroxisome)
   Genes: RHTO_00300 or RHTO_02848 or RHTO_07118
   Note: Included by getModelFromHomology

82. acyl-CoA oxidase (butanoyl-CoA), EC 1.3.3.6
   oxygen + butanoyl-CoA -> hydrogen peroxide + but-2-enoyl-CoA  (peroxisome)
   Genes: RHTO_03890
   Note: Included by getModelFromHomology

83. acetyl-CoA C-acyltransferase (hexanoyl-CoA), EC 2.3.1.16
   CoA + 3-oxooctanoyl-CoA -> acetyl-CoA + hexanoyl-CoA  (peroxisome)
   Genes: RHTO_00300 or RHTO_02848 or RHTO_07118
   Note: Included by getModelFromHomology

84. acyl-CoA oxidase (hexanoyl-CoA), EC 1.3.3.6
   oxygen + hexanoyl-CoA -> hydrogen peroxide + trans-hex-2-enoyl-CoA  (peroxisome)
   Genes: RHTO_03890
   Note: Included by getModelFromHomology

85. acetyl-CoA C-acyltransferase (stearoyl-CoA), EC 2.3.1.16
   CoA + 3-oxoicosanoyl-CoA -> acetyl-CoA + stearoyl-CoA  (peroxisome)
   Genes: RHTO_00300 or RHTO_02848 or RHTO_07118
   Note: Included by getModelFromHomology

86. acetyl-CoA C-acyltransferase (icosanoyl-CoA), EC 2.3.1.16
   CoA + 3-oxodocosanoyl-CoA -> acetyl-CoA + icosanoyl-CoA  (peroxisome)
   Genes: RHTO_00300 or RHTO_02848 or RHTO_07118
   Note: Included by getModelFromHomology

87. acyl-CoA oxidase (icosanoyl-CoA), EC 1.3.3.6
   oxygen + icosanoyl-CoA -> hydrogen peroxide + trans-icos-2-enoyl-CoA  (peroxisome)
   Genes: RHTO_03890
   Note: Included by getModelFromHomology

88. acetyl-CoA C-acyltransferase (docosanoyl-CoA), EC 2.3.1.16
   CoA + 3-oxotetracosanoyl-CoA -> acetyl-CoA + docosanoyl-CoA  (peroxisome)
   Genes: RHTO_00300 or RHTO_02848 or RHTO_07118
   Note: Included by getModelFromHomology

89. acyl-CoA oxidase (docosanoyl-CoA), EC 1.3.3.6
   oxygen + docosanoyl-CoA -> hydrogen peroxide + trans-docos-2-enoyl-CoA  (peroxisome)
   Genes: RHTO_03890
   Note: Included by getModelFromHomology

90. acetyl-CoA C-acyltransferase (cis-tetradec-7-enoyl-CoA), EC 2.3.1.16
   CoA + 3-oxo-cis-hexadec-9-enoyl-CoA -> acetyl-CoA + cis-tetradec-7-enoyl-CoA  (peroxisome)
   Genes: RHTO_00300 or RHTO_02848 or RHTO_07118
   Note: Included by getModelFromHomology

91. acyl-CoA oxidase (cis-tetradec-7-enoyl-CoA), EC 1.3.3.6
   oxygen + cis-tetradec-7-enoyl-CoA -> hydrogen peroxide + trans-2,cis-7-tetradecadienoyl-CoA  (peroxisome)
   Genes: RHTO_03890
   Note: Included by getModelFromHomology

92. acetyl-CoA C-acyltransferase (cis-dodec-5-enoyl-CoA), EC 2.3.1.16
   CoA + 3-oxo-cis-tetradec-7-enoyl-CoA -> acetyl-CoA + cis-dodec-5-enoyl-CoA  (peroxisome)
   Genes: RHTO_00300 or RHTO_02848 or RHTO_07118
   Note: Included by getModelFromHomology

93. acyl-CoA oxidase (cis-dodec-5-enoyl-CoA), EC 1.3.3.6
   oxygen + cis-dodec-5-enoyl-CoA -> hydrogen peroxide + trans-2,cis-5-dodecadienoyl-CoA  (peroxisome)
   Genes: RHTO_03890
   Note: Included by getModelFromHomology

94. acetyl-CoA C-acyltransferase (cis-dec-3-enoyl-CoA), EC 2.3.1.16
   CoA + 3-oxo-cis-dodec-5-enoyl-CoA -> acetyl-CoA + cis-dec-3-enoyl-CoA  (peroxisome)
   Genes: RHTO_00300 or RHTO_02848 or RHTO_07118
   Note: Included by getModelFromHomology

95. acetyl-CoA C-acyltransferase (cis-hexadec-7-enoyl-CoA), EC 2.3.1.16
   CoA + 3-oxo-cis-octadec-9-enoyl-CoA -> acetyl-CoA + cis-hexadec-7-enoyl-CoA  (peroxisome)
   Genes: RHTO_00300 or RHTO_02848 or RHTO_07118
   Note: Included by getModelFromHomology

96. acyl-CoA oxidase (cis-hexadec-7-enoyl-CoA), EC 1.3.3.6
   oxygen + cis-hexadec-7-enoyl-CoA -> hydrogen peroxide + trans-2,cis-7-hexadecadienoyl-CoA  (peroxisome)
   Genes: RHTO_03890
   Note: Included by getModelFromHomology

97. acetyl-CoA C-acyltransferase (cis-tetradec-5-enoyl-CoA), EC 2.3.1.16
   CoA + 3-oxo-cis-hexadec-7-enoyl-CoA -> acetyl-CoA + cis-tetradec-5-enoyl-CoA  (peroxisome)
   Genes: RHTO_00300 or RHTO_02848 or RHTO_07118
   Note: Included by getModelFromHomology

98. acyl-CoA oxidase (cis-tetradec-5-enoyl-CoA), EC 1.3.3.6
   oxygen + cis-tetradec-5-enoyl-CoA -> hydrogen peroxide + trans-2,cis-5-tetradecadienoyl-CoA  (peroxisome)
   Genes: RHTO_03890
   Note: Included by getModelFromHomology

99. acetyl-CoA C-acyltransferase (cis-dodec-3-enoyl-CoA), EC 2.3.1.16
   CoA + 3-oxo-cis-tetradec-5-enoyl-CoA -> acetyl-CoA + cis-dodec-3-enoyl-CoA  (peroxisome)
   Genes: RHTO_00300 or RHTO_02848 or RHTO_07118
   Note: Included by getModelFromHomology

Genes: RHTO_00300, RHTO_02848, RHTO_07118, RHTO_00476, RHTO_02048, RHTO_02004, RHTO_02161, RHTO_03890, RHTO_04941, RHTO_04957, RHTO_02032, RHTO_02139, RHTO_00685, RHTO_02657, RHTO_05562, RHTO_03657, RHTO_05958, RHTO_03911, RHTO_00058, RHTO_04350